Relations of Homo sapiens LMBRD2 in Comparative Toxicogenomics Database, through Pathway Commons

LMBRD2 is affected by Lactic Acid [PMID 30851411]; N(alpha)-methyl-L-tryptophan [PMID 31054353]; Resveratrol [PMID 23557933]; aflatoxin B1 [PMID 20106945, 27153756]; benzo[a]pyrene [PMID 26238291]; bisphenol A [PMID 31601247]; cyclosporin A [PMID 20106945]; ethyl methanesulfonate [PMID 23649840]; formaldehyde [PMID 23649840]; methyl methanesulfonate [PMID 23649840]; methylarsonous acid [PMID 23487506]; perfluorooctane-1-sulfonic acid [PMID 27153767]; sunitinib [PMID 31533062]; thimerosal [PMID 27188386]; urethane [PMID 28818685]; valproic acid [PMID 15901671, 23179753].